MNXR121885: purine-nucleoside phosphorylase

Reaction: arsenate (MNXM1137656) + a ribonucleoside (MNXM730837) = ribose-1-arsenate (MNXM727860) + a purine nucleobase (MNXM79744)
Not balanced or not checked.
Compounds:
- arsenate (MNXM1137656; chebi:48597), HAsO4, charge -2, SMILES [H]O[As](=O)([O-])[O-]
- a ribonucleoside (MNXM730837; chebi:18254), C5H9O4*, charge 0, SMILES [*][C@@H]1O[C@H](CO)[C@@H](O)[C@H]1O
- ribose-1-arsenate (MNXM727860; metacycM:RIBOSE-1-ARSENATE), C5H9AsO8, charge -2, SMILES O=[As]([O-])([O-])O[C@H]1O[C@H](CO)[C@@H](O)[C@H]1O
- a purine nucleobase (MNXM79744; chebi:26386), C5H3N4*2, charge 0, SMILES [*]C1=NC2=C(N=CN2)C(=[*])N1
EC numbers: 2.4.2.1 (purine-nucleoside phosphorylase)

The same reaction in each source database:
- MetaCyc RXN-7001: a purine ribonucleoside + arsenate <=> a purine base + ribose-1-arsenate
